Subunit: HSPBP1
Organism: Homo sapiens

Complexes listed under this subunit:
1. HSPBP1 x2 [PDB; PDB:8x87, PDB:1xqr]
2. HSPA1A x2, HSPBP1 x2 [PDB; PDB:1xqs]